Curated chemical-gene interactions, Comparative Toxicogenomics Database
Organism: Homo sapiens

Effects on cell and tissue processes:
- [Isoniazid affects purine nucleotide metabolic process] which results in increased abundance of the compound, in Hep G2 Cells (PMID 40015660)
- [Ribavirin affects purine nucleotide metabolic process] which results in decreased abundance of the compound, in Lung, Cell Line, Tumor (PMID 36529159)

Compound: 2'-deoxyguanosine 5'-phosphate (MeSH C007257)
